# starch degradation locus of Bacteroides fragilis (PUL0166)

Experimentally studied polysaccharide utilization locus (dbCAN-PUL).
Substrate: starch
Direction: degradation
Organism: Bacteroides fragilis
Genome: NC_016776.1, 3710042-3720606
Loci: BF638R_RS15150-BF638R_RS15170 (BF638R_3167-BF638R_3171)
Evidence: enzyme activity assay, RT-PCR
PMID: 16788175
CAZyme families: GH13_10
Paper: Characterization of the primary starch utilization operon in the obligate anaerobe Bacteroides fragilis: Regulation by carbon source and oxygen. 16788175, J Bacteriol. 2006 Jul;188(13):4663-72. doi: 10.1128/JB.00125-06.

The opportunistic pathogen Bacteroides fragilis is a commensal organism in the large intestine, where it utilizes both dietary and host-derived polysaccharides as a source of carbon and energy. In this study, a four-gene operon required for starch utilization was identified. The operon also was found to be oxygen responsive and thus was designated osu for oxygen-induced starch utilization. The first three genes in the operon were predicted to encode outer membrane proteins involved in starch binding, and a fourth gene, osuD, encoded an amylase involved in starch hydrolysis. Insertional mutation of the osuA gene (Omega osuA) resulted in the inability to utilize starch or glycogen and an insertional mutation into the osuD gene (Omega osuD) was severely impaired for growth on starch media. Transcriptional studies indicated that maltose, maltooligosaccharides, and starch were inducers of osu expression and that maltose was the strongest inducer. A transcriptional activator of osuABCD, OsuR, was identified and found to mediate maltose induction. The Omega osuA and Omega osuD mutants were able to grow on maltose but not starch, whereas a mutation in osuR abolished growth on both substrates, indicating that additional genes under the control of OsuR are needed for maltose utilization. The osuABCD operon also was induced by exposure to oxygen and was shown to be part of the oxidative stress response important for aerotolerance of B. fragilis. Transcriptional analyses showed that osuA was induced 20-fold by oxygen, but OsuR was not required for this activation. Analysis of osu mutants suggested that expression of the operon was important for survival during oxygen exposure but not to hydrogen peroxide stress.

Genes in order:

BF638R_RS15150, 1-813 (-): CAZyme, GH13_10
BF638R_RS15155, 918-2516 (-): SusF/SusE family outer membrane protein
BF638R_RS15160, 2552-4171 (-): transporter, TC 8.A.46.1.1
BF638R_RS15165, 4182-7190 (-): transporter, TC 1.B.14.6.1
BF638R_RS15170, 7506-8516 (+): transcription factor, LacI,DBD-SUPERFAMILY + 0036955